5'-Phospho-ribosyl-4-carboxamido-5-amino-imidazole + Pyrophosphate = 5-Amino-4-imidazole-carboxyamide + D-5-Phospho-ribosyl 1-diphosphate ( Purine nucleotides and Nucleosides metabolism )

Organism: Homo sapiens
Source: INOH (Pathway Commons 12) MI0030869

Steps:

1. Transference
Reaction: 5'-Phospho-ribosyl-4-carboxamido-5-amino-imidazole + Pyrophosphate <=> 5-Amino-4-imidazole-carboxyamide + D-5-Phospho-ribosyl 1-diphosphate
Location: cell
Catalyst: APRT
Where:
  5'-Phospho-ribosyl-4-carboxamido-5-amino-imidazole = AICA ribonucleotide
  5-Amino-4-imidazole-carboxyamide = 5-aminoimidazole-4-carboxamide
  D-5-Phospho-ribosyl 1-diphosphate = 5-O-phosphono-alpha-D-ribofuranosyl diphosphate

Members (1): APRT